OptFlux repository model AraGEM: ATP drain
Organism: Arabidopsis thaliana
1 reaction.

1. Bc35
   ATP_c [cytosol] => ATP_biomass [biomass] + Pyrophosphate_c [cytosol]